Azathioprine
Mus musculus, Comparative Toxicogenomics Database, MeSH D001379

Azathioprine results in increased expression of mRNA:
- Ager, Cxcl2, Il1b, Nlrp3, S100a8, S100a9, Tbx21, Tlr2, Tlr4, Tnf (PMID 24184165)
- Fmo2, Lias, Mup2, Mup5, Serinc3, Tex261, Zfp459 (PMID 21621594)

Azathioprine results in decreased expression of mRNA:
- Ifnb1, Irf1, Nos2 (PMID 16473374)
- Ltf, Tafa5 (PMID 21621594)

Azathioprine results in increased expression of protein:
- Gpt, Hmgb1 (PMID 24184165)
- Srxn1 (PMID 27358234)

Azathioprine results in increased mutagenesis of gene:
- Hprt1 (PMID 16107271)

Azathioprine affects the expression of mRNA:
- Mucl1 (PMID 21621594)

Azathioprine results in decreased expression of protein:
- Nos2 (PMID 16473374)

Azathioprine results in increased activity of protein:
- Nqo1 (PMID 21803983)

Azathioprine results in decreased phosphorylation of protein:
- Rps6kb1 (PMID 23958494)

Interactions in context:
- eritoran inhibits the reaction [Azathioprine results in increased expression of GPT protein] (PMID 24184165)
- KEAP1 protein affects the susceptibility to Azathioprine (PMID 21803983)
- MSH2 gene mutant form affects the susceptibility to Azathioprine (PMID 20923998)
- NFE2L2 protein affects the reaction [Azathioprine results in increased activity of NQO1 protein] (PMID 21803983)

Effects on cell and tissue processes:
- Allopurinol inhibits the reaction [Azathioprine results in increased reactive oxygen species metabolic process], in Plasma (PMID 24184165)
- Azathioprine results in increased reactive oxygen species metabolic process, in Plasma (PMID 24184165)
